Organism: Bos taurus
Type: enzyme
General function: Involved in calcium ion binding
Specific function: Cadherins are calcium-dependent cell adhesion proteins. They preferentially interact with themselves in a homophilic manner in connecting cells; cadherins may thus contribute to the sorting of heterogeneous cell types. May act as a negative regulator of neural cell growth (By similarity).

Associated metabolites
Calcium

Protein: Cadherin-13 (gene CDH13, UniProt Q3B7N0, BMDBP02777)